Pathway: glycerophospholipid metabolism
Organism: Clostridium perfringens (strain SM101 / Type A)

Class: Membrane lipid metabolism

Member: Glycerol-3-phosphate dehydrogenase [NAD(P)+], gene gpsA (CPR_1725), UniProt Q0SS67, EC 1.1.1.94
  dihydroxyacetone phosphate + NADH + H(+) => sn-glycerol 3-phosphate + NAD(+) [RHEA:11092]
  dihydroxyacetone phosphate + NADPH + H(+) => sn-glycerol 3-phosphate + NADP(+) [RHEA:11096]
  Location: Cytoplasm
  Function: Catalyzes the reduction of the glycolytic intermediate dihydroxyacetone phosphate (DHAP) to sn-glycerol 3-phosphate (G3P), the key precursor for phospholipid synthesis.
  Evidence for the pathway: by sequence model
